MNXR202087: reaction in the MetaNetX namespace

Reaction: 2 (S)-lactate (MNXM1371363) [side 1] + prostaglandin E1 (MNXM730388) [side 2] = 2 (S)-lactate (MNXM1371363) [side 2] + prostaglandin E1 (MNXM730388) [side 1]
Mass and charge balanced. Transport between compartments.

The same reaction in each source database:
- Rhea 74395: prostaglandin E1(out) + 2 (S)-lactate(in) = prostaglandin E1(in) + 2 (S)-lactate(out)
